Organism: Mus musculus
Source: PhosphoSitePlus regulatory sites

Modified sites with a known effect (2):
- S73 phosphorylation: LALENEKsKVREAQD | function: intracellular localization | note: S73A and T146A mutants do not localize to the spindle pole region | PMID 18331714
- T146 phosphorylation: QQIAVEEtDCPYQTT | function: intracellular localization | note: S73A and T146A mutants do not localize to the spindle pole region | PMID 18331714

Protein: Sgo1 (shugoshin 1)
Protein type: Cell cycle regulation
UniProt: Q9CXH7
